Endo-type membrane-bound lytic murein transglycosylase A (emtA, b1193, UniProt P0C960); also called Peptidoglycan lytic endotransglycosylase

Organism: Escherichia coli K-12 MG1655
EC: 4.2.2.n2
Location: Cell outer membrane; Lipid-anchor (Probable)
General function: Involved in lytic endotransglycosylase activity
Specific function: Murein-degrading enzyme. May play a role in recycling of muropeptides during cell elongation and/or cell division. Preferentially cleaves at a distance of more than two disaccharide units from the ends of the glycan chain. Prefers cross-linked murein in vivo

Reactions
two linked disacharide tetrapeptide and tripeptide murein units (uncrosslinked, middle of chain) => N-Acetyl-D-glucosamine(anhydrous)N-Acetylmuramyl-tripeptide + N-Acetyl-D-glucosamine(anhydrous)N-Acetylmuramyl-tetrapeptide
two linked disacharide tripeptide murein units (uncrosslinked, middle of chain) => 2 N-Acetyl-D-glucosamine(anhydrous)N-Acetylmuramyl-tripeptide
two linked disacharide tetrapeptide murein units (uncrosslinked, middle of chain) => 2 N-Acetyl-D-glucosamine(anhydrous)N-Acetylmuramyl-tetrapeptide
three disacharide linked murein units (tetrapeptide crosslinked tetrapeptide (A2pm->D-ala), one uncrosslinked tetrapaptide) (middle of chain) => N-Acetyl-D-glucosamine(anhydrous)N-Acetylmuramyl-tetrapeptide + two disacharide linked murein units, tetrapeptide corsslinked tetrapeptide (A2pm->D-ala) (middle of chain)

Metabolites
N-Acetyl-D-glucosamine(anhydrous)N-Acetylmuramyl-tetrapeptide; N-Acetyl-D-glucosamine(anhydrous)N-Acetylmuramyl-tripeptide

Gene Ontology
Component: cell part; membrane
Function: catalytic activity; lytic transglycosylase activity; transferase activity; transferase activity, transferring glycosyl groups
Process: aminoglycan metabolic process; carbohydrate metabolic process; glycosaminoglycan metabolic process; metabolic process; peptidoglycan metabolic process; polysaccharide metabolic process; primary metabolic process

References
PMID 9278503, PMID 16738553, PMID 9642199, PMID 8905232